MNXR200926: reaction in the MetaNetX namespace

Reaction: a 5'-end phospho-ribonucleoside in mRNA + 3'-dephospho-CoA = a 5'-end CoA-ribonucleoside in mRNA + H2O
Not balanced or not checked.
Compounds:
- a 5'-end phospho-ribonucleoside in mRNA (MNXM1091138; rheaG:15692)
- 3'-dephospho-CoA (MNXM1104543; chebi:57328), C21H33N7O13P2S, charge -2, SMILES CC(C)(COP(=O)([O-])OP(=O)([O-])OC[C@H]1O[C@@H](N2C=NC3=C2N=CN=C3N)[C@H](O)[C@@H]1O)[C@@H](O)C(=O)NCCC(=O)NCCS
- a 5'-end CoA-ribonucleoside in mRNA (MNXM1563229; rheaG:17276)
- H2O (WATER; mnx:WATER), H2O, charge 0, SMILES [H]O[H]

The same reaction in each source database:
- Rhea 67496: a 5'-end CoA-ribonucleoside in mRNA + H2O = 3'-dephospho-CoA + a 5'-end phospho-ribonucleoside in mRNA + H(+)
